Relations of Homo sapiens SLC5A9 in Recon X, through Pathway Commons
The pairs below are inferred automatically from reactions and complexes. Any citations are for those, not for the pair itself.

SLC5A9 catalyses a step that follows the step catalysed by AKR1A1 [PMID 12704219, 12748858, 15607332]; AKR1B1 [PMID 12704219, 12748858, 15607332]; AMY1A [PMID 385176, 890964, 1372904, 1415574, 7537337, 7789985 and 6 more]; AMY1B [PMID 385176, 890964, 1372904, 1415574, 7537337, 7789985 and 6 more]; AMY1C [PMID 385176, 890964, 1372904, 1415574, 7537337, 7789985 and 6 more]; AMY2A [PMID 385176, 890964, 1372904, 1415574, 7537337, 7789985 and 6 more]; AMY2B [PMID 385176, 890964, 1372904, 1415574, 7537337, 7789985 and 6 more]; ATP1A1 [PMID 1372904, 1415574, 2430951, 2477373, 2559024, 2838329 and 24 more]; ATP1A2 [PMID 1372904, 1415574, 2430951, 2477373, 2559024, 2838329 and 24 more]; ATP1A3 [PMID 1372904, 1415574, 2430951, 2477373, 2559024, 2838329 and 24 more]; ATP1A4 [PMID 1372904, 1415574, 2430951, 2477373, 2559024, 2838329 and 24 more]; ATP1B1 [PMID 1372904, 1415574, 2430951, 2477373, 2559024, 2838329 and 24 more]; ATP1B2 [PMID 1372904, 1415574, 2430951, 2477373, 2559024, 2838329 and 24 more]; ATP1B3 [PMID 1372904, 1415574, 2430951, 2477373, 2559024, 2838329 and 24 more]; ATP1B4 [PMID 1372904, 1415574, 7537337, 7789985, 8282810, 8833915 and 7 more]; CLTRN [PMID 1372904, 1415574, 7537337, 7789985, 8282810, 11133510 and 9 more]; FASN [PMID 1372904, 1415574, 3109378, 7537337, 7789985, 8282810 and 4 more]; GANC [PMID 1372904, 1415574, 7018580, 7537337, 7789985, 8282810 and 5 more]; GBA1 [PMID 1372904, 1415574, 7537337, 7789985, 8282810, 11133510 and 4 more]; LCT [PMID 1372904, 1415574, 3897250, 5774109, 7487100, 7537337 and 15 more]; LYZL1 [PMID 385176, 890964, 1372904, 1415574, 7537337, 7789985 and 6 more]; MAN2C1 [PMID 12748858, 15607332]; MGAM [PMID 1372904, 1415574, 1560017, 3143729, 3897250, 7537337 and 12 more]; PGGHG [PMID 1372904, 1415574, 7537337, 7789985, 8282810, 11133510 and 3 more]; PYGB [PMID 1372904, 1415574, 3346228, 7537337, 7789985, 8282810 and 4 more].
SLC5A9 catalyses a step that follows the step catalysed by PYGL [PMID 1372904, 1415574, 3346228, 7537337, 7789985, 8282810 and 4 more]; PYGM [PMID 1372904, 1415574, 3346228, 7537337, 7789985, 8282810 and 4 more]; RRM1 [PMID 1324004, 1372904, 1415574, 2206910, 7537337, 7789985 and 12 more]; RRM2 [PMID 1324004, 1372904, 1415574, 2206910, 7537337, 7789985 and 12 more]; RRM2B [PMID 1324004, 1372904, 1415574, 2206910, 7537337, 7789985 and 12 more]; SI [PMID 807575, 1372904, 1415574, 1560017, 3143729, 3800897 and 17 more]; SLC10A2 [PMID 1372904, 1415574, 6469982, 7537337, 7592981, 7789985 and 10 more]; SLC12A1 [PMID 1372904, 1415574, 7537337, 7629105, 7789985, 8282810 and 9 more]; SLC12A3 [PMID 1372904, 1415574, 7537337, 7789985, 8282810, 8528245 and 8 more]; SLC13A1 [PMID 1372904, 1415574, 7537337, 7789985, 8282810, 10811962 and 6 more]; SLC13A2 [PMID 1372904, 1415574, 7537337, 7789985, 8282810, 8946005 and 8 more]; SLC13A3 [PMID 1372904, 1415574, 7537337, 7789985, 8282810, 10099705 and 6 more]; SLC13A4 [PMID 1372904, 1415574, 7537337, 7789985, 8282810, 10535998 and 6 more]; SLC13A5 [PMID 1372904, 1415574, 7537337, 7789985, 8282810, 8946005 and 8 more]; SLC17A1 [PMID 1372904, 1415574, 7537337, 7789985, 8282810, 8815811 and 8 more]; SLC17A2 [PMID 1372904, 1415574, 7537337, 7789985, 8282810, 8815811 and 8 more]; SLC17A3 [PMID 1372904, 1415574, 7537337, 7789985, 8282810, 8815811 and 8 more]; SLC17A4 [PMID 1372904, 1415574, 7537337, 7789985, 8282810, 8815811 and 8 more]; SLC1A1 [PMID 1372904, 1415574, 7537337, 7789985, 8282810, 11133510 and 5 more]; SLC1A2 [PMID 1372904, 1415574, 7537337, 7789985, 8282810, 11133510 and 5 more]; SLC1A4 [PMID 1372904, 1415574, 7537337, 7789985, 8282810, 11133510 and 7 more]; SLC1A5 [PMID 1372904, 1415574, 7537337, 7789985, 8282810, 11133510 and 5 more]; SLC1A6 [PMID 1372904, 1415574, 7537337, 7789985, 8282810, 11133510 and 5 more]; SLC1A7 [PMID 1372904, 1415574, 7537337, 7789985, 8282810, 11133510 and 5 more]; SLC20A1 [PMID 1372904, 1415574, 7537337, 7789985, 8282810, 8815811 and 8 more].
SLC5A9 catalyses a step that follows the step catalysed by SLC22A5 [PMID 1372904, 1415574, 7537337, 7789985, 8282810, 10747860 and 11 more]; SLC23A1 [PMID 1372904, 1415574, 7537337, 7789985, 8282810, 10471399 and 12 more]; SLC24A2 [PMID 1372904, 1415574, 7537337, 7789985, 8282810, 9478004 and 10 more]; SLC24A3 [PMID 1372904, 1415574, 7537337, 7789985, 8282810, 9478004 and 10 more]; SLC25A20 [PMID 1372904, 1415574, 7537337, 7789985, 8282810, 10823827 and 5 more]; SLC27A2 [PMID 1372904, 1415574, 7537337, 7789985, 8282810, 10479480 and 7 more]; SLC27A3 [PMID 1372904, 1415574, 7537337, 7789985, 8282810, 9878842 and 7 more]; SLC27A4 [PMID 1372904, 1415574, 7537337, 7789985, 8282810, 9878842 and 7 more]; SLC27A5 [PMID 1372904, 1415574, 7537337, 7789985, 8282810, 10479480 and 7 more]; SLC28A2 [PMID 1372904, 1415574, 7537337, 7789985, 8282810, 11133510 and 5 more]; SLC28A3 [PMID 1372904, 1415574, 7537337, 7789985, 8282810, 11133510 and 5 more]; SLC2A1 [PMID 1372904, 1415574, 1701966, 2182619, 2656669, 3103217 and 34 more]; SLC2A10 [PMID 1372904, 1415574, 1701966, 2182619, 2656669, 3103217 and 33 more]; SLC2A11 [PMID 1372904, 1415574, 1634504, 1695905, 1701966, 2182619 and 36 more]; SLC2A12 [PMID 1372904, 1415574, 1701966, 2182619, 2656669, 3103217 and 32 more]; SLC2A14 [PMID 1372904, 1415574, 1701966, 2182619, 2656669, 3103217 and 32 more]; SLC2A2 [PMID 1372904, 1415574, 1634504, 1695905, 1701966, 2182619 and 36 more]; SLC2A3 [PMID 1372904, 1415574, 1701966, 2182619, 2656669, 3103217 and 33 more]; SLC2A4 [PMID 1372904, 1415574, 1701966, 2182619, 2656669, 3103217 and 32 more]; SLC2A5 [PMID 1634504, 1695905, 1701966, 2182619, 3399500, 8419132 and 11 more]; SLC2A6 [PMID 1372904, 1415574, 1701966, 2182619, 2656669, 3103217 and 32 more]; SLC2A7 [PMID 1372904, 1415574, 1634504, 1695905, 1701966, 2182619 and 36 more]; SLC2A8 [PMID 1372904, 1415574, 1634504, 1695905, 1701966, 2182619 and 36 more]; SLC2A9 [PMID 1372904, 1415574, 1701966, 2182619, 2656669, 3103217 and 32 more]; SLC34A2 [PMID 1372904, 1415574, 7537337, 7789985, 8282810, 8815811 and 8 more].
SLC5A9 catalyses a step that follows the step catalysed by SLC34A3 [PMID 1372904, 1415574, 7537337, 7789985, 8282810, 8815811 and 8 more]; SLC38A1 [PMID 1348489, 1372904, 1376926, 1415574, 7534987, 7537337 and 19 more]; SLC38A2 [PMID 1348489, 1372904, 1415574, 7534987, 7537337, 7789985 and 17 more]; SLC38A3 [PMID 1372904, 1415574, 7537337, 7789985, 8282810, 10823827 and 7 more]; SLC38A4 [PMID 1348489, 1372904, 1376926, 1415574, 7534987, 7537337 and 19 more]; SLC38A5 [PMID 1372904, 1415574, 7537337, 7789985, 8282810, 10823827 and 7 more]; SLC3A1 [PMID 1372904, 1415574, 7537337, 7789985, 8282810, 11133510 and 5 more]; SLC3A2 [PMID 1348489, 1372904, 1376926, 1415574, 7534987, 7537337 and 19 more]; SLC4A10 [PMID 1372904, 1415574, 7537337, 7789985, 8282810, 11133510 and 5 more]; SLC4A7 [PMID 1372904, 1415574, 7537337, 7789985, 8282810, 9235899 and 20 more]; SLC4A8 [PMID 1372904, 1415574, 7537337, 7789985, 8282810, 11133510 and 5 more]; SLC5A1 [PMID 1372904, 1415574, 2490366, 7537337, 7789985, 8063771 and 15 more]; SLC5A10 [PMID 1372904, 1415574, 7537337, 7789985, 8282810, 11133510 and 4 more]; SLC5A11 [PMID 1372904, 1415574, 7537337, 7789985, 8282810, 11133510 and 6 more]; SLC5A12 [PMID 1372904, 1415574, 7537337, 7789985, 8282810, 11133510 and 4 more]; SLC5A2 [PMID 1372904, 1415574, 7537337, 7789985, 8282810, 11133510 and 4 more]; SLC5A3 [PMID 1372904, 1415574, 2490366, 7537337, 7789985, 8063771 and 15 more]; SLC5A5 [PMID 1372904, 1415574, 2490366, 7537337, 7789985, 8063771 and 13 more]; SLC5A7 [PMID 1372904, 1415574, 7537337, 7789985, 8282810, 11027560 and 7 more]; SLC6A1 [PMID 1372904, 1415574, 7537337, 7789985, 8282810, 11133510 and 5 more]; SLC6A11 [PMID 1372904, 1415574, 7537337, 7789985, 8282810, 11133510 and 5 more]; SLC6A12 [PMID 1372904, 1415574, 7537337, 7789985, 8282810, 11133510 and 5 more]; SLC6A13 [PMID 1372904, 1415574, 7537337, 7789985, 8282810, 11133510 and 5 more]; SLC6A14 [PMID 1348489, 1372904, 1376926, 1415574, 7534987, 7537337 and 22 more]; SLC6A2 [PMID 1372904, 1415574, 7537337, 7789985, 8282810, 11133510 and 5 more].
SLC5A9 catalyses a step that follows the step catalysed by SLC6A20 [PMID 1372904, 1415574, 7537337, 7789985, 8282810, 11133510 and 9 more]; SLC6A3 [PMID 1372904, 1415574, 7537337, 7789985, 8282810, 11133510 and 5 more]; SLC6A4 [PMID 1372904, 1415574, 7537337, 7789985, 8282810, 11133510 and 5 more]; SLC6A5 [PMID 1372904, 1415574, 7537337, 7789985, 8282810, 11133510 and 5 more]; SLC6A6 [PMID 1324004, 1372904, 1415574, 2206910, 7537337, 7789985 and 12 more]; SLC6A7 [PMID 1372904, 1415574, 7537337, 7789985, 8282810, 11133510 and 5 more]; SLC6A8 [PMID 1372904, 1415574, 7537337, 7789985, 8282810, 11133510 and 5 more]; SLC7A1 [PMID 1348489, 1372904, 1376926, 1415574, 7534987, 7537337 and 19 more]; SLC7A2 [PMID 1348489, 1372904, 1376926, 1415574, 7534987, 7537337 and 19 more]; SLC7A3 [PMID 1348489, 1372904, 1376926, 1415574, 7534987, 7537337 and 19 more]; SLC7A5 [PMID 1372904, 1415574, 7537337, 7789985, 8282810, 11133510 and 6 more]; SLC7A6 [PMID 1372904, 1415574, 7537337, 7789985, 8282810, 11133510 and 8 more]; SLC7A7 [PMID 1372904, 1415574, 7537337, 7789985, 8282810, 11133510 and 7 more]; SLC7A9 [PMID 1372904, 1415574, 7537337, 7789985, 8282810, 11133510 and 5 more]; SLC8A2 [PMID 1372904, 1415574, 2484986, 7537337, 7789985, 8282810 and 6 more]; SLC9A1 [PMID 1372904, 1415574, 2536298, 2581505, 7537337, 7631746 and 13 more]; SLC9A2 [PMID 1372904, 1415574, 2536298, 2581505, 7537337, 7631746 and 13 more]; SLC9A3 [PMID 1372904, 1415574, 2536298, 2581505, 7537337, 7631746 and 13 more]; SLC9A4 [PMID 1372904, 1415574, 2536298, 2581505, 7537337, 7631746 and 13 more]; SLC9A7 [PMID 1372904, 1415574, 7537337, 7789985, 8282810, 11133510 and 6 more]; SLC9A8 [PMID 1372904, 1415574, 7537337, 7789985, 8282810, 11133510 and 6 more]; SORD [PMID 12748858, 14965227, 15607332]; TREH [PMID 1372904, 1415574, 1697585, 3227291, 4737205, 5104075 and 15 more].
SLC5A9 catalyses a step that precedes the step catalysed by AACS [PMID 7061426, 7150652, 8717435, 12748858, 15607332, 16906315]; ACO1 [PMID 1372904, 1415574, 7061426, 7150652, 7537337, 7789985 and 7 more]; ACO2 [PMID 1372904, 1415574, 7061426, 7150652, 7537337, 7789985 and 7 more]; ACSL1 [PMID 1372904, 1415574, 7061426, 7150652, 7537337, 7789985 and 7 more]; ACSL3 [PMID 1372904, 1415574, 7061426, 7150652, 7537337, 7789985 and 7 more]; ACSL4 [PMID 1372904, 1415574, 7061426, 7150652, 7537337, 7789985 and 7 more]; ACSL5 [PMID 1372904, 1415574, 7061426, 7150652, 7537337, 7789985 and 7 more]; ACSS1 [PMID 7061426, 7150652, 8717435, 12748858, 15607332, 16906315]; ACSS2 [PMID 7061426, 7150652, 8717435, 12748858, 15607332, 16906315]; ACSS3 [PMID 7061426, 7150652, 8717435, 12748858, 15607332, 16906315]; AKR1A1 [PMID 1372904, 1415574, 7537337, 7789985, 8282810, 9823300 and 7 more]; AKR1B1 [PMID 1372904, 1415574, 1420136, 2112546, 7537337, 7789985 and 17 more]; AKR7A2 [PMID 1372904, 1415574, 7537337, 7789985, 8282810, 9823300 and 5 more]; AMY1A [PMID 385176, 890964, 1372904, 1415574, 7537337, 7789985 and 6 more]; AMY1B [PMID 385176, 890964, 1372904, 1415574, 7537337, 7789985 and 6 more]; AMY1C [PMID 385176, 890964, 1372904, 1415574, 7537337, 7789985 and 6 more]; AMY2A [PMID 385176, 890964, 1372904, 1415574, 7537337, 7789985 and 6 more]; AMY2B [PMID 385176, 890964, 1372904, 1415574, 7537337, 7789985 and 6 more]; ATP1A1 [PMID 1372904, 1415574, 2430951, 2477373, 2559024, 2838329 and 24 more]; ATP1A2 [PMID 1372904, 1415574, 2430951, 2477373, 2559024, 2838329 and 24 more]; ATP1A3 [PMID 1372904, 1415574, 2430951, 2477373, 2559024, 2838329 and 24 more]; ATP1A4 [PMID 1372904, 1415574, 2430951, 2477373, 2559024, 2838329 and 24 more]; ATP1B1 [PMID 1372904, 1415574, 2430951, 2477373, 2559024, 2838329 and 24 more]; ATP1B2 [PMID 1372904, 1415574, 2430951, 2477373, 2559024, 2838329 and 24 more]; ATP1B3 [PMID 1372904, 1415574, 2430951, 2477373, 2559024, 2838329 and 24 more].
SLC5A9 catalyses a step that precedes the step catalysed by ATP1B4 [PMID 1372904, 1415574, 7537337, 7789985, 8282810, 8833915 and 7 more]; CLTRN [PMID 1372904, 1415574, 7537337, 7789985, 8282810, 11133510 and 9 more]; FASN [PMID 1372904, 1415574, 3109378, 7537337, 7789985, 8282810 and 4 more]; GALK1 [PMID 4371022, 12748858, 15607332]; HK1 [PMID 1372904, 1415574, 1871135, 7150652, 7537337, 7655856 and 19 more]; HK2 [PMID 1372904, 1415574, 1871135, 7150652, 7537337, 7789985 and 17 more]; HK3 [PMID 1372904, 1415574, 1871135, 7150652, 7537337, 7789985 and 17 more]; HKDC1 [PMID 1372904, 1415574, 1871135, 7150652, 7537337, 7789985 and 17 more]; KHK [PMID 12748858, 15607332]; LYZL1 [PMID 385176, 890964, 1372904, 1415574, 7537337, 7789985 and 6 more]; OTC [PMID 7061426, 7150652, 8717435, 12748858, 15607332, 16906315]; RRM1 [PMID 1324004, 1372904, 1415574, 2206910, 7537337, 7789985 and 12 more]; RRM2 [PMID 1324004, 1372904, 1415574, 2206910, 7537337, 7789985 and 12 more]; RRM2B [PMID 1324004, 1372904, 1415574, 2206910, 7537337, 7789985 and 12 more]; SLC10A2 [PMID 1372904, 1415574, 6469982, 7537337, 7592981, 7789985 and 10 more]; SLC12A1 [PMID 1372904, 1415574, 7537337, 7629105, 7789985, 8282810 and 9 more]; SLC12A3 [PMID 1372904, 1415574, 7537337, 7789985, 8282810, 8528245 and 8 more]; SLC13A1 [PMID 1372904, 1415574, 7537337, 7789985, 8282810, 10811962 and 6 more]; SLC13A2 [PMID 1372904, 1415574, 7537337, 7789985, 8282810, 8946005 and 8 more]; SLC13A3 [PMID 1372904, 1415574, 7537337, 7789985, 8282810, 10099705 and 6 more]; SLC13A4 [PMID 1372904, 1415574, 7537337, 7789985, 8282810, 10535998 and 6 more]; SLC13A5 [PMID 1372904, 1415574, 7537337, 7789985, 8282810, 8946005 and 8 more]; SLC17A1 [PMID 1372904, 1415574, 7537337, 7789985, 8282810, 8815811 and 8 more]; SLC17A2 [PMID 1372904, 1415574, 7537337, 7789985, 8282810, 8815811 and 8 more]; SLC17A3 [PMID 1372904, 1415574, 7537337, 7789985, 8282810, 8815811 and 13 more].
SLC5A9 catalyses a step that precedes the step catalysed by SLC17A4 [PMID 1372904, 1415574, 7537337, 7789985, 8282810, 8815811 and 8 more]; SLC1A1 [PMID 1372904, 1415574, 7537337, 7789985, 8282810, 11133510 and 5 more]; SLC1A2 [PMID 1372904, 1415574, 7537337, 7789985, 8282810, 11133510 and 5 more]; SLC1A4 [PMID 1372904, 1415574, 7537337, 7789985, 8282810, 11133510 and 7 more]; SLC1A5 [PMID 1372904, 1415574, 7537337, 7789985, 8282810, 11133510 and 5 more]; SLC1A6 [PMID 1372904, 1415574, 7537337, 7789985, 8282810, 11133510 and 5 more]; SLC1A7 [PMID 1372904, 1415574, 7537337, 7789985, 8282810, 11133510 and 5 more]; SLC20A1 [PMID 1372904, 1415574, 7537337, 7789985, 8282810, 8815811 and 8 more]; SLC22A5 [PMID 1372904, 1415574, 7537337, 7789985, 8282810, 10747860 and 11 more]; SLC23A1 [PMID 1372904, 1415574, 7537337, 7789985, 8282810, 10471399 and 12 more]; SLC24A2 [PMID 1372904, 1415574, 7537337, 7789985, 8282810, 9478004 and 10 more]; SLC24A3 [PMID 1372904, 1415574, 7537337, 7789985, 8282810, 9478004 and 10 more]; SLC25A20 [PMID 1372904, 1415574, 7537337, 7789985, 8282810, 10823827 and 5 more]; SLC27A2 [PMID 1372904, 1415574, 7061426, 7150652, 7537337, 7789985 and 11 more]; SLC27A3 [PMID 1372904, 1415574, 7537337, 7789985, 8282810, 9878842 and 7 more]; SLC27A4 [PMID 1372904, 1415574, 7537337, 7789985, 8282810, 9878842 and 7 more]; SLC27A5 [PMID 1372904, 1415574, 7537337, 7789985, 8282810, 10479480 and 7 more]; SLC28A2 [PMID 1372904, 1415574, 7537337, 7789985, 8282810, 11133510 and 5 more]; SLC28A3 [PMID 1372904, 1415574, 7537337, 7789985, 8282810, 11133510 and 5 more]; SLC2A1 [PMID 1372904, 1415574, 1701966, 2182619, 2656669, 3103217 and 39 more]; SLC2A10 [PMID 1372904, 1415574, 1701966, 2182619, 2656669, 3103217 and 33 more]; SLC2A11 [PMID 1372904, 1415574, 1634504, 1695905, 1701966, 2182619 and 36 more]; SLC2A12 [PMID 1372904, 1415574, 1701966, 2182619, 2656669, 3103217 and 32 more]; SLC2A14 [PMID 1372904, 1415574, 1701966, 2182619, 2656669, 3103217 and 32 more]; SLC2A2 [PMID 1372904, 1415574, 1634504, 1695905, 1701966, 2182619 and 36 more].
SLC5A9 catalyses a step that precedes the step catalysed by SLC2A3 [PMID 1372904, 1415574, 1701966, 2182619, 2656669, 3103217 and 33 more]; SLC2A4 [PMID 1372904, 1415574, 1701966, 2182619, 2656669, 3103217 and 32 more]; SLC2A5 [PMID 1634504, 1695905, 1701966, 2182619, 3399500, 8419132 and 11 more]; SLC2A6 [PMID 1372904, 1415574, 1701966, 2182619, 2656669, 3103217 and 32 more]; SLC2A7 [PMID 1372904, 1415574, 1634504, 1695905, 1701966, 2182619 and 36 more]; SLC2A8 [PMID 1372904, 1415574, 1634504, 1695905, 1701966, 2182619 and 36 more]; SLC2A9 [PMID 1372904, 1415574, 1701966, 2182619, 2656669, 3103217 and 32 more]; SLC34A2 [PMID 1372904, 1415574, 7537337, 7789985, 8282810, 8815811 and 8 more]; SLC34A3 [PMID 1372904, 1415574, 7537337, 7789985, 8282810, 8815811 and 8 more]; SLC38A1 [PMID 1348489, 1372904, 1376926, 1415574, 7534987, 7537337 and 19 more]; SLC38A2 [PMID 1348489, 1372904, 1415574, 7534987, 7537337, 7789985 and 17 more]; SLC38A3 [PMID 1372904, 1415574, 7537337, 7789985, 8282810, 10823827 and 7 more]; SLC38A4 [PMID 1348489, 1372904, 1376926, 1415574, 7534987, 7537337 and 19 more]; SLC38A5 [PMID 1372904, 1415574, 7537337, 7789985, 8282810, 10823827 and 7 more]; SLC3A1 [PMID 1372904, 1415574, 7537337, 7789985, 8282810, 11133510 and 5 more]; SLC3A2 [PMID 1348489, 1372904, 1376926, 1415574, 7534987, 7537337 and 19 more]; SLC4A10 [PMID 1372904, 1415574, 7537337, 7789985, 8282810, 11133510 and 5 more]; SLC4A7 [PMID 1372904, 1415574, 7537337, 7789985, 8282810, 9235899 and 20 more]; SLC4A8 [PMID 1372904, 1415574, 7537337, 7789985, 8282810, 11133510 and 5 more]; SLC5A1 [PMID 1372904, 1415574, 2490366, 7537337, 7789985, 8063771 and 15 more]; SLC5A10 [PMID 1372904, 1415574, 7537337, 7789985, 8282810, 11133510 and 4 more]; SLC5A11 [PMID 1372904, 1415574, 7537337, 7789985, 8282810, 11133510 and 6 more]; SLC5A12 [PMID 1372904, 1415574, 7537337, 7789985, 8282810, 11133510 and 4 more]; SLC5A2 [PMID 1372904, 1415574, 7537337, 7789985, 8282810, 11133510 and 4 more]; SLC5A3 [PMID 1372904, 1415574, 2490366, 7537337, 7789985, 8063771 and 15 more].
SLC5A9 catalyses a step that precedes the step catalysed by SLC5A5 [PMID 1372904, 1415574, 2490366, 7537337, 7789985, 8063771 and 13 more]; SLC5A7 [PMID 1372904, 1415574, 7537337, 7789985, 8282810, 11027560 and 7 more]; SLC6A1 [PMID 1372904, 1415574, 7537337, 7789985, 8282810, 11133510 and 5 more]; SLC6A11 [PMID 1372904, 1415574, 7537337, 7789985, 8282810, 11133510 and 5 more]; SLC6A12 [PMID 1372904, 1415574, 7537337, 7789985, 8282810, 11133510 and 5 more]; SLC6A13 [PMID 1372904, 1415574, 7537337, 7789985, 8282810, 11133510 and 5 more]; SLC6A14 [PMID 1348489, 1372904, 1376926, 1415574, 7534987, 7537337 and 22 more]; SLC6A2 [PMID 1372904, 1415574, 7537337, 7789985, 8282810, 11133510 and 5 more]; SLC6A20 [PMID 1372904, 1415574, 7537337, 7789985, 8282810, 11133510 and 9 more]; SLC6A3 [PMID 1372904, 1415574, 7537337, 7789985, 8282810, 11133510 and 5 more]; SLC6A4 [PMID 1372904, 1415574, 7537337, 7789985, 8282810, 11133510 and 5 more]; SLC6A5 [PMID 1372904, 1415574, 7537337, 7789985, 8282810, 11133510 and 5 more]; SLC6A6 [PMID 1324004, 1372904, 1415574, 2206910, 7537337, 7789985 and 12 more]; SLC6A7 [PMID 1372904, 1415574, 7537337, 7789985, 8282810, 11133510 and 5 more]; SLC6A8 [PMID 1372904, 1415574, 7537337, 7789985, 8282810, 11133510 and 5 more]; SLC7A1 [PMID 1348489, 1372904, 1376926, 1415574, 7534987, 7537337 and 19 more]; SLC7A2 [PMID 1348489, 1372904, 1376926, 1415574, 7534987, 7537337 and 19 more]; SLC7A3 [PMID 1348489, 1372904, 1376926, 1415574, 7534987, 7537337 and 19 more]; SLC7A5 [PMID 1372904, 1415574, 7537337, 7789985, 8282810, 11133510 and 6 more]; SLC7A6 [PMID 1372904, 1415574, 7537337, 7789985, 8282810, 11133510 and 8 more]; SLC7A7 [PMID 1372904, 1415574, 7537337, 7789985, 8282810, 11133510 and 7 more]; SLC7A9 [PMID 1372904, 1415574, 7537337, 7789985, 8282810, 11133510 and 5 more]; SLC8A2 [PMID 1372904, 1415574, 2484986, 7537337, 7789985, 8282810 and 6 more]; SLC9A1 [PMID 1372904, 1415574, 2536298, 2581505, 7537337, 7631746 and 13 more]; SLC9A2 [PMID 1372904, 1415574, 2536298, 2581505, 7537337, 7631746 and 13 more].
SLC5A9 catalyses a step that precedes the step catalysed by SLC9A3 [PMID 1372904, 1415574, 2536298, 2581505, 7537337, 7631746 and 13 more]; SLC9A4 [PMID 1372904, 1415574, 2536298, 2581505, 7537337, 7631746 and 13 more]; SLC9A7 [PMID 1372904, 1415574, 7537337, 7789985, 8282810, 11133510 and 11 more]; SLC9A8 [PMID 1372904, 1415574, 7537337, 7789985, 8282810, 11133510 and 10 more].
SLC5A9 controls transport of the chemical D-fructose [PMID 12748858, 15607332]; D-galactopyranose [PMID 12748858, 15607332]; D-glucopyranose [PMID 1372904, 1415574, 7537337, 7789985, 8282810, 11133510 and 3 more]; D-mannose [PMID 12748858, 15607332]; Sodium [PMID 1372904, 1415574, 7537337, 7789985, 8282810, 11133510 and 4 more].